MNXR131642: inositol-polyphosphate multikinase

Reaction: 1D-myo-inositol 1,4,5,6-tetrakisphosphate (MNXM1102088) + ATP (MNXM3) = 1D-myo-Inositol pentakisphosphate (MNXM165558) + ADP (MNXM40333)
Not balanced or not checked.
EC numbers: 2.7.1.151 (inositol-polyphosphate multikinase)

The same reaction in each source database:
- SABIO-RK 12972: ATP + 1D-myo-Inositol 1,4,5,6-tetrakisphosphate = ADP + 1D-myo-Inositol pentakisphosphate
